SBML model, repository sybila/biodivine-boolean-models: source.multivalued

Model Generated by GINsim on February 22, 2010 8:25:36 AM CET, by removing the following nodes: IL12R, IL6R, GP130, IFNgR, IL2RG, IL12RB2, IFNGR1, NFkB, RUNX3, CD28, TCR, IL4RA, IL15R, IL21R, IL23R, smad3, IRF1, IL10RA, IL2RB, TGFbR, IL4R, IL15RA, IkB, IL10R, IL27R, IL27RA, IFNGR2, IL10RB, IL12RB1, IL6RA, IFNbR.


Species
- APC: levels 0-1; fixed
- IFNB_e: levels 0-1; fixed
- IFNG_e: levels 0-1; fixed
- IL2_e: levels 0-1; fixed
- IL4_e: levels 0-1; fixed
- IL6_e: levels 0-1; fixed
- IL10_e: levels 0-1; fixed
- IL12_e: levels 0-1; fixed
- IL15_e: levels 0-1; fixed
- IL21_e: levels 0-1; fixed
- IL23_e: levels 0-1; fixed
- IL27_e: levels 0-1; fixed
- TGFB_e: levels 0-1; fixed
- IL2R: levels 0-2
- IL2RA: levels 0-1
- IFNG: levels 0-1
- IL2: levels 0-1
- IL4: levels 0-1
- IL10: levels 0-1
- IL21: levels 0-1
- IL23: levels 0-1
- TGFB: levels 0-1
- TBET: levels 0-1
- GATA3: levels 0-1
- FOXP3: levels 0-1
- NFAT: levels 0-1
- STAT1: levels 0-1
- STAT3: levels 0-1
- STAT4: levels 0-1
- STAT5: levels 0-2
- STAT6: levels 0-1
- proliferation: levels 0-1
- RORGT: levels 0-1
- IL17: levels 0-1

Logical rules
- IL2R: level 1 if IL2_e = 0 and IL2RA = 0 and IL2 = 1 or IL2_e = 1 and IL2RA = 0; level 2 if IL2_e = 0 and IL2RA = 1 and IL2 = 1 or IL2_e = 1 and IL2RA = 1; otherwise 0
   inputs: IL2_e (activates), IL2RA (activates), IL2 (activates)
- IL2RA: level 1 if APC = 0 and TGFB_e = 0 and TGFB = 0 and FOXP3 = 0 and NFAT = 1 and STAT5 >= 1 or APC = 0 and TGFB_e = 0 and TGFB = 0 and FOXP3 = 1 and NFAT = 1 or APC = 0 and TGFB_e = 0 and TGFB = 1 and NFAT = 1 or APC = 0 and TGFB_e = 1 and NFAT = 1 or APC = 1 and NFAT = 1; otherwise 0
   inputs: APC (activates), TGFB_e (activates), TGFB (activates), FOXP3 (activates), NFAT (activates), STAT5 (activates)
- IFNG: level 1 if TBET = 0 and FOXP3 = 0 and NFAT = 1 and STAT3 = 0 and STAT4 = 1 and proliferation = 1 or TBET = 1 and FOXP3 = 0 and NFAT = 1 and STAT3 = 0 and proliferation = 1; otherwise 0
   inputs: TBET (activates), FOXP3 (inhibits), NFAT (activates), STAT3 (inhibits), STAT4 (activates), proliferation (activates)
- IL2: level 1 if APC = 0 and FOXP3 = 0 and NFAT = 1 and STAT5 = 0 or APC = 0 and FOXP3 = 0 and NFAT = 1 and STAT5 >= 1 and STAT6 = 0 or APC = 1 and TBET = 0 and FOXP3 = 0 and STAT5 = 0 or APC = 1 and TBET = 0 and FOXP3 = 0 and STAT5 >= 1 and STAT6 = 0; otherwise 0
   inputs: APC (dual effect), TBET (inhibits), FOXP3 (inhibits), NFAT (activates), STAT5 (inhibits), STAT6 (inhibits)
- IL4: level 1 if TBET = 0 and GATA3 = 1 and FOXP3 = 0 and NFAT = 1 and STAT1 = 0 and proliferation = 1; otherwise 0
   inputs: TBET (inhibits), GATA3 (activates), FOXP3 (inhibits), NFAT (activates), STAT1 (inhibits), proliferation (activates)
- IL10: level 1 if GATA3 = 0 and NFAT = 1 and STAT3 = 1 and proliferation = 1 or GATA3 = 1 and NFAT = 1 and proliferation = 1; otherwise 0
   inputs: GATA3 (activates), NFAT (activates), STAT3 (activates), proliferation (activates)
- IL21: level 1 if NFAT = 1 and STAT3 = 1 and proliferation = 1; otherwise 0
   inputs: NFAT (activates), STAT3 (activates), proliferation (activates)
- IL23: level 1 if NFAT = 1 and STAT3 = 1 and proliferation = 1; otherwise 0
   inputs: NFAT (activates), STAT3 (activates), proliferation (activates)
- TGFB: level 1 if FOXP3 = 1 and NFAT = 1 and proliferation = 1; otherwise 0
   inputs: FOXP3 (activates), NFAT (activates), proliferation (activates)
- TBET: level 1 if TBET = 0 and GATA3 = 0 and STAT1 = 1 or TBET = 1 and GATA3 = 0; otherwise 0
   inputs: TBET (activates), GATA3 (inhibits), STAT1 (activates)
- GATA3: level 1 if TBET = 0 and GATA3 = 0 and STAT6 = 1 or TBET = 0 and GATA3 = 1; otherwise 0
   inputs: TBET (inhibits), GATA3 (activates), STAT6 (activates)
- FOXP3: level 1 if TGFB_e = 0 and TGFB = 0 and FOXP3 = 1 and NFAT = 1 and STAT5 >= 1 or TGFB_e = 0 and TGFB = 1 and FOXP3 = 0 and NFAT = 1 and STAT1 = 0 and STAT3 = 0 and STAT5 >= 1 or TGFB_e = 0 and TGFB = 1 and FOXP3 = 0 and NFAT = 1 and STAT1 = 0 and STAT3 = 1 and STAT5 >= 1 and RORGT = 0 or TGFB_e = 0 and TGFB = 1 and FOXP3 = 1 and NFAT = 1 and STAT5 >= 1 or TGFB_e = 1 and FOXP3 = 0 and NFAT = 1 and STAT1 = 0 and STAT3 = 0 and STAT5 >= 1 or TGFB_e = 1 and FOXP3 = 0 and NFAT = 1 and STAT1 = 0 and STAT3 = 1 and STAT5 >= 1 and RORGT = 0 or TGFB_e = 1 and FOXP3 = 1 and NFAT = 1 and STAT5 >= 1; otherwise 0
   inputs: TGFB_e (activates), TGFB (activates), FOXP3 (activates), NFAT (activates), STAT1 (inhibits), STAT3 (inhibits), STAT5 (activates), RORGT (inhibits)
- NFAT: level 1 if APC = 1; otherwise 0
   inputs: APC (activates)
- STAT1: level 1 if IFNB_e = 0 and IFNG_e = 0 and IL27_e = 0 and IFNG = 1 or IFNB_e = 0 and IFNG_e = 0 and IL27_e = 1 or IFNB_e = 0 and IFNG_e = 1 or IFNB_e = 1; otherwise 0
   inputs: IFNB_e (activates), IFNG_e (activates), IL27_e (activates), IFNG (activates)
- STAT3: level 1 if IL6_e = 0 and IL10_e = 0 and IL21_e = 0 and IL23_e = 0 and IL27_e = 0 and IL10 = 0 and IL21 = 0 and IL23 = 1 and STAT3 = 1 and RORGT = 1 or IL6_e = 0 and IL10_e = 0 and IL21_e = 0 and IL23_e = 0 and IL27_e = 0 and IL10 = 0 and IL21 = 1 or IL6_e = 0 and IL10_e = 0 and IL21_e = 0 and IL23_e = 0 and IL27_e = 0 and IL10 = 1 or IL6_e = 0 and IL10_e = 0 and IL21_e = 0 and IL23_e = 0 and IL27_e = 1 or IL6_e = 0 and IL10_e = 0 and IL21_e = 0 and IL23_e = 1 and IL27_e = 0 and IL10 = 0 and IL21 = 0 and STAT3 = 1 and RORGT = 1 or IL6_e = 0 and IL10_e = 0 and IL21_e = 0 and IL23_e = 1 and IL27_e = 0 and IL10 = 0 and IL21 = 1 or IL6_e = 0 and IL10_e = 0 and IL21_e = 0 and IL23_e = 1 and IL27_e = 0 and IL10 = 1 or IL6_e = 0 and IL10_e = 0 and IL21_e = 0 and IL23_e = 1 and IL27_e = 1 or IL6_e = 0 and IL10_e = 0 and IL21_e = 1 or IL6_e = 0 and IL10_e = 1 or IL6_e = 1; otherwise 0
   inputs: IL6_e (activates), IL10_e (activates), IL21_e (activates), IL23_e (activates), IL27_e (activates), IL10 (activates), IL21 (activates), IL23 (activates), STAT3 (activates), RORGT (activates)
- STAT4: level 1 if IL12_e = 1 and GATA3 = 0 and STAT1 = 1 and STAT6 = 0; otherwise 0
   inputs: IL12_e (activates), GATA3 (inhibits), STAT1 (activates), STAT6 (inhibits)
- STAT5: level 1 if IL4_e = 0 and IL15_e = 0 and IL2R = 0 and IL4 = 1 and STAT5 <= 1 or IL4_e = 0 and IL15_e = 0 and IL2R = 1 and IL4 = 0 or IL4_e = 0 and IL15_e = 0 and IL2R = 1 and IL4 = 1 and STAT5 <= 1 or IL4_e = 0 and IL15_e = 1 and IL2R <= 1 and IL4 = 0 or IL4_e = 0 and IL15_e = 1 and IL2R <= 1 and IL4 = 1 and STAT5 <= 1 or IL4_e = 1 and IL2R <= 1 and STAT5 <= 1; level 2 if IL4_e = 0 and IL15_e = 0 and IL2R = 0 and IL4 = 1 and STAT5 = 2 or IL4_e = 0 and IL15_e = 0 and IL2R = 1 and IL4 = 1 and STAT5 = 2 or IL4_e = 0 and IL15_e = 0 and IL2R = 2 or IL4_e = 0 and IL15_e = 1 and IL2R <= 1 and IL4 = 1 and STAT5 = 2 or IL4_e = 0 and IL15_e = 1 and IL2R = 2 or IL4_e = 1 and IL2R <= 1 and STAT5 = 2 or IL4_e = 1 and IL2R = 2; otherwise 0
   inputs: IL4_e (activates), IL15_e (activates), IL2R (activates), IL4 (activates), STAT5 (activates)
- STAT6: level 1 if IL4_e = 0 and IL4 = 1 or IL4_e = 1; otherwise 0
   inputs: IL4_e (activates), IL4 (activates)
- proliferation: level 1 if STAT5 <= 1 and proliferation = 1 or STAT5 = 2; otherwise 0
   inputs: STAT5 (activates), proliferation (activates)
- RORGT: level 1 if TGFB_e = 0 and TGFB = 0 and STAT3 = 1 and RORGT = 1 or TGFB_e = 0 and TGFB = 1 and STAT3 = 0 and RORGT = 1 or TGFB_e = 0 and TGFB = 1 and STAT3 = 1 or TGFB_e = 1 and STAT3 = 0 and RORGT = 1 or TGFB_e = 1 and STAT3 = 1; otherwise 0
   inputs: TGFB_e (activates), TGFB (activates), STAT3 (activates), RORGT (activates)
- IL17: level 1 if APC = 1 and FOXP3 = 0 and NFAT = 1 and STAT1 = 0 and STAT3 = 1 and STAT5 = 0 and STAT6 = 0 and proliferation = 1 and RORGT = 1; otherwise 0
   inputs: APC (activates), FOXP3 (inhibits), NFAT (activates), STAT1 (inhibits), STAT3 (activates), STAT5 (inhibits), STAT6 (inhibits), proliferation (activates), RORGT (activates)